MNXR121468: glucosinolate gamma-glutamyl hydrolase

Reaction: a (Z)-1-(L-cysteinylglycin-S-yl)-N-hydroxy-omega-(methylsulfanyl)alkan-1-imine + L-glutamate = a (Z)-1-(glutathion-S-yl)-N-hydroxy-omega-(methylsulfanyl)alkan-1-imine + H2O
Not balanced or not checked.
Compounds:
- a (Z)-1-(L-cysteinylglycin-S-yl)-N-hydroxy-omega-(methylsulfanyl)alkan-1-imine (MNXM164522; metacycM:CPD-19475), C9H17N3O4S2*, charge 0, SMILES CS[*]CC/C(=N/O)SC[C@H]([NH3+])C(=O)NCC(=O)[O-]
- L-glutamate (MNXM741173; chebi:29985), C5H8NO4, charge -1, SMILES [NH3+][C@@H](CCC(=O)[O-])C(=O)[O-]
- a (Z)-1-(glutathion-S-yl)-N-hydroxy-omega-(methylsulfanyl)alkan-1-imine (MNXM730805; metacycM:CPD-19474), C14H23N4O7S2*, charge -1, SMILES CS[*]CC/C(=N/O)SC[C@H](NC(=O)CC[C@H]([NH3+])C(=O)[O-])C(=O)NCC(=O)[O-]
- H2O (WATER; mnx:WATER), H2O, charge 0, SMILES [H]O[H]
EC numbers: 3.4.19.16 (glucosinolate gamma-glutamyl hydrolase)

The same reaction in each source database:
- MetaCyc RXN-18176: a (Z)-1-(glutathion-S-yl)-N-hydroxy-omega-(methylsulfanyl)alkan-1-imine + H2O => a (Z)-1-(L-cysteinylglycin-S-yl)-N-hydroxy-omega-(methylsulfanyl)alkan-1-imine + L-glutamate
- ModelSEED rxn43515: H2O + CPD-19474 = L-Glutamate + CPD-19475
